A drug group

Class:
- Neuropsychiatric agent
- DG03059  Noradrenalin and dopamine reuptake inhibitor (NDRI)

The drug group described above: Bupropion
KEGG drug group DG00957

Members:
- D07591  Bupropion (INN)
- D00817  Bupropion hydrochloride (JAN/USP)  <US>
- D07938  Bupropion hydrobromide (USAN)  <US>

Comment:
- ATC code: N06AX12
